# Heterotrimeric G protein complex (GNAS-L, GNB3, GNG12)

Organism: Homo sapiens
Source: CORUM
Cell line: Sf9 cells
Purification: coimmunoprecipitation
Reference: PMID 25733868

GNAS is alternatively spliced, the variant in this complex is GNAS-L.

Subunits (3):
- GNAS (GNAS complex locus): Guanine nucleotide-binding protein G(s) subunit alpha isoforms short
- GNB3 (G protein subunit beta 3): Guanine nucleotide-binding protein G(I)/G(S)/G(T) subunit beta-3
- GNG12 (G protein subunit gamma 12): Guanine nucleotide-binding protein G(I)/G(S)/G(O) subunit gamma-12

Synonyms: GNAS-L-GNB3-GNG12 complex; G protein alpha-beta-gamma trimer; G-protein alpha(s)-L-beta3-gamma12 complex
Functions: heterotrimeric G-protein complex; signal transduction; regulation of G protein-coupled receptor signaling pathway
